RIN2: pathway-derived functional interactions
Reactome functional interaction network. Organism: Homo sapiens.

RIN2 acts on [activation, catalysis] RAB5A.
RIN2 acts on [catalysis] CHM, CHML, GDI1, GDI2.
RIN2 is acted on by [activation] HRAS.